G3BP2 (Homo sapiens): relations recorded in PhosphoSitePlus

G3BP2 has its phosphorylation controlled by RIOK1 [PMID 15570572, 19413330, 19664995, 21983960, 23186163, 23911959 and 1 more].